# rgp1

Organism: Schizosaccharomyces pombe
Source: Gene Ontology annotations (PomBase)

Targets (1):
- ryh1 (SPAC4C5.02c), Rab family GTPase Ryh1: target of guanyl-nucleotide exchange factor activity, experiment, during or as part of positive regulation of TORC2 signaling, PMID 21035342

Regulator gene: SPBC23E6.08, protein sat1
